Reaction catalysed:
- 2 ATP + a reduced flavodoxin + an inactive (R)-2-hydroxyacyl-CoA dehydratase + 2 H2O = 2 ADP + 2 phosphate + a flavodoxin semiquinone + an active (R)-2-hydroxyacyl-CoA dehydratase

This is EC 5.6.1.9, (R)-2-hydroxyacyl-CoA dehydratase activating ATPase.
Other names: (R)-2-hydroxyacyl-CoA dehydratase activase; archerase
Class: Isomerases (EC 5.-.-.-) > Isomerases altering macromolecular conformation (EC 5.6.-.-) > Enzymes altering polypeptide conformation or assembly (EC 5.6.1.-)
Comments:
- Members of the (R)-2-hydroxyacyl-CoA dehydratase family (including EC 4.2.1.54, EC 4.2.1.157, EC 4.2.1.167 and EC 4.2.1.175) are two-component systems composed of an activator component and a dehydratase component.
- The activator is an extremely oxygen-sensitive homodimer with one [4Fe-4S] cluster bound at the dimer interface.
- Before it can catalyze the dehydration reaction, the dehydratase requires one high-energy electron that is used to transiently reduce the electrophilic thiol ester carbonyl to a nucleophilic ketyl radical anion, facilitating the elimination of the hydroxyl group.
- The activator, which has been named archerase because its open position resembles an archer shooting arrows, binds two ADP molecules.
- Upon the reduction of its [4Fe-4S] cluster by a single electron, delivered by a dedicated flavodoxin or a clostridial ferredoxin, the two ADP molecules exchange for two ATP molecules, resulting in a large conformational change.
- The change allows the activator to bind to the dehydratase component and transfer the electron to it, activating it.
- During this event the two ATP molecules are hydrolyzed and the activator returns to its resting state.
- Since the electron is regenerated at the end of each reaction cycle of the dehydratase, the activation is required only once, before the first reaction takes place.
